EDC4: innate immunity interactions
Curated in InnateDB. Organism: Homo sapiens.

Complex of 37 interactors (physical association). anti tag coimmunoprecipitation, epithelial cell, embryonic kidney cell line, PMID 21903422